MNXR137290: Sphingosine N-acyltransferase LAC1

Reaction: Ceramide + CoA = Long-chain acyl-CoA + sphinganine
Not balanced or not checked.
Compounds:
- Ceramide (MNXM1105911; seedM:cpd00167), C19H36NO3*, charge 0, SMILES [*]C(=O)N[C@@H](CO)[C@H](O)/C=C/CCCCCCCCCCCCC
- CoA (MNXM727276; chebi:57287), C21H32N7O16P3S, charge -4, SMILES CC(C)(COP(=O)([O-])OP(=O)([O-])OC[C@H]1O[C@@H](N2C=NC3=C2N=CN=C3N)[C@H](O)[C@@H]1OP(=O)([O-])[O-])[C@@H](O)C(=O)NCCC(=O)NCCS
- Long-chain acyl-CoA (MNXM1106157; seedM:cpd12196)
- sphinganine (MNXM733692; chebi:57817), C18H40NO2, charge 1, SMILES CCCCCCCCCCCCCCC[C@@H](O)[C@@H]([NH3+])CO

The same reaction in each source database:
- ModelSEED rxn13020 (Sphingosine N-acyltransferase LAC1; LAC1_1): Sphinganine + Long-chain acyl-CoA = CoA + Ceramide
